# cadC

Organism: Escherichia coli K-12 MG1655
Source: RegulonDB 14.5
Location: 4360396-4361934, reverse strand
Promoter sequences: the transcription start is the capital letter

Genes in order:
1. cadC (b4133): DNA-binding transcriptional activator CadC

Transcription units:
- cadC, from promoter cadCp (sigma70), start -29 from cadC, sequence ataatatgtaaataaacccatctatagatggtaaaaataggttgtggcaattatcattgcAtcattcccttttcgaatgag; activated by MlrA, FNR, CadC; repressed by H-NS, OmpR, LeuO. Unrated evidence, PMID 1370290, 8022268.
